# MRPS10
Organism: Homo sapiens
Identifier: P82664
Protein name: Small ribosomal subunit protein uS10m

Regulation collected from pathway and interaction resources:
1. AR (Androgen receptor) regulates transcription of MRPS10 [HTRIdb; PMID 20610535]
2. YY1 (Transcriptional repressor protein YY1) represses transcription of MRPS10 [HOCOMOCO, JASPAR, ORegAnno, DoRothEA confidence A; PMID 22951020]

Intercellular roles and location: intracellular